Type: peptide

Targets:
1. Y1 receptor [NPY1R] (agonist, full agonist; human)
2. Y1 receptor [Npy1r] (agonist, full agonist; pKi 10.2; rat; PMID 9145427)
3. Y2 receptor [NPY2R] (agonist, full agonist; pKi 6.2; human; PMID 8632753)
4. Y4 receptor [Npy4r] (agonist, full agonist; pKi 10.2; rat; PMID 9145427)
5. Y5 receptor [Npy5r] (agonist, full agonist; pKi 8.7; rat; PMID 8824284)
6. Y5 receptor [NPY5R] (agonist, full agonist; pKi 8.8; human; PMID 8824284)

Ligand: [Leu31,Pro34]PYY (human)